Organism: Homo sapiens

## Subunits
Ragulator complex protein LAMTOR2 (LAMTOR2, UniProt Q9Y2Q5). As part of the Ragulator complex it is involved in amino acid sensing and activation of mTORC1, a signaling complex promoting cell growth in response to growth factors, energy levels, and amino acids. Activated by amino acids through a mechanism involving the lysosomal V-ATPase, the Ragulator functions as a guanine nucleotide exchange factor activating the small GTPases Rag. Activated Ragulator and Rag GTPases function as a scaffold recruiting mTORC1 to lysosomes where it is in turn activated. Adapter protein that enhances the efficiency of the MAP kinase cascade facilitating the activation of MAPK2.
Mitogen-activated protein kinase 1 (MAPK1, UniProt P28482), EC 2.7.11.24. Acts as a transcriptional repressor. Binds to a [GC]AAA[GC] consensus sequence. Repress the expression of interferon gamma-induced genes. Seems to bind to the promoter of CCL5, DMP1, IFIH1, IFITM1, IRF7, IRF9, LAMP3, OAS1, OAS2, OAS3 and STAT1. Transcriptional activity is independent of kinase activity
Ragulator complex protein LAMTOR3 (LAMTOR3, UniProt Q9UHA4). As part of the Ragulator complex it is involved in amino acid sensing and activation of mTORC1, a signaling complex promoting cell growth in response to growth factors, energy levels, and amino acids. Activated by amino acids through a mechanism involving the lysosomal V-ATPase, the Ragulator functions as a guanine nucleotide exchange factor activating the small GTPases Rag. Activated Ragulator and Rag GTPases function as a scaffold recruiting mTORC1 to lysosomes where it is in turn activated. Adapter protein that enhances the efficiency of the MAP kinase cascade facilitating the activation of MAPK2.

Enzyme or complex: p14-Mp1-ERK2 complex